NAD(+) biosynthesis in Mycolicibacterium smegmatis (strain ATCC 700084 / mc(2)155) (Mycobacterium smegmatis)

Class: Cofactor biosynthesis

Sub-pathway: deamido-NAD(+) from nicotinate D-ribonucleotide
Step 1 of 1: Probable nicotinate-nucleotide adenylyltransferase, gene nadD (MSMEG_4581), UniProt A0R112, EC 2.7.7.18
  nicotinate beta-D-ribonucleotide + ATP + H(+) = deamido-NAD(+) + diphosphate [RHEA:22860]
  Evidence for the pathway: by sequence model
